Regulon: PsrA regulon
Species: Aeromonas salmonicida subsp. salmonicida A449
Database: RegPrecise 3
Biological process: Fatty acid degradation
Effector: Oleate
Regulator family: TetR
Regulator locus tag: ASA_1317
Regulog: PsrA - Psychromonadaceae/Aeromonadales
Regulator type: Transcription factor
Regulation mode: repressor
Size: 7 genes in 4 operons
Method: comparative genomics reconstruction; positions are relative to the first gene's start codon

Regulated operons:
Operon fadB-fadA
  Sites: TGTTAAACAAATGTTTTAAA at -123 (score 5.2); TTTTAAATAGGTGTTGAAAA at -110 (score 4.8)
  fadB (ASA_4250): Enoyl-CoA hydratase (EC 4.2.1.17) / Delta(3)-cis-delta(2)-trans-enoyl-CoA isomerase (EC 5.3.3.8) / 3-hydroxyacyl-CoA dehydrogenase (EC 1.1.1.35) / 3-hydroxybutyryl-CoA epimerase (EC 5.1.2.3)
  fadA (ASA_4251): 3-ketoacyl-CoA thiolase (EC 2.3.1.16) @ Acetyl-CoA acetyltransferase (EC 2.3.1.9)
Operon fadH
  Site: GTCCAAACATTTGTTTGAAA at -81 (score 5)
  fadH (ASA_0950): 2,4-dienoyl-CoA reductase (EC 1.3.1.34)
Operon fadI-fadJ
  Site: TTTCAATCAGCCGTATGAAA at -89 (score 4.8)
  fadI (ASA_2146): 3-ketoacyl-CoA thiolase (EC 2.3.1.16) @ Acetyl-CoA acetyltransferase (EC 2.3.1.9)
  fadJ (ASA_2145): Enoyl-CoA hydratase (EC 4.2.1.17) / Delta(3)-cis-delta(2)-trans-enoyl-CoA isomerase (EC 5.3.3.8) / 3-hydroxyacyl-CoA dehydrogenase (EC 1.1.1.35) / 3-hydroxybutyryl-CoA epimerase (EC 5.1.2.3)
Operon psrA-fadE1
  Site: TTTTAAACATTCGTTTTAAG at -19 (score 5.1)
  psrA (ASA_1317): Predicted transcriptional regulator for fatty acid degradation PsrA, TetR family
  fadE1 (ASA_1318): Acyl-CoA dehydrogenase, short-chain specific (EC 1.3.99.2)
